MNXR178754: TRANS-RXNAVI-26433.ce.brachyexp.CPD-6021_CPD-6021

Reaction: 1-O-alpha-D-glucopyranosyl-D-mannitol [side 1] = 1-O-alpha-D-glucopyranosyl-D-mannitol [side 2]
Mass and charge balanced. Transport between compartments.
Compounds:
- 1-O-alpha-D-glucopyranosyl-D-mannitol (MNXM1369099; chebi:192265), C12H24O11, charge 0, SMILES OC[C@@H](O)[C@@H](O)[C@H](O)[C@H](O)CO[C@H]1O[C@H](CO)[C@@H](O)[C@H](O)[C@H]1O

The same reaction in each source database:
- ModelSEED rxn29422 (TRANS-RXNAVI-26433.ce.brachyexp.CPD-6021_CPD-6021): 1-O-beta-D-glucopyranosyl-D-mannitol [outside] = 1-O-beta-D-glucopyranosyl-D-mannitol [inside]
